Pathway: phospholipid metabolism
Organism: Brucella abortus (strain 2308)

Class: Lipid metabolism

Member: Phosphate acyltransferase, gene plsX (BAB1_0797), UniProt Q2YNC0, EC 2.3.1.274
  a fatty acyl-[ACP] + phosphate = an acyl phosphate + holo-[ACP] [RHEA:42292]
  Location: Cytoplasm
  Function: Catalyzes the reversible formation of acyl-phosphate (acyl-PO(4)) from acyl-[acyl-carrier-protein] (acyl-ACP). This enzyme utilizes acyl-ACP as fatty acyl donor, but not acyl-CoA.
  Evidence for the pathway: by sequence model
Member: Glycerol-3-phosphate acyltransferase, gene plsY (BAB2_0639), UniProt Q2YKM0, EC 2.3.1.275
  an acyl phosphate + sn-glycerol 3-phosphate = a 1-acyl-sn-glycero-3-phosphate + phosphate [RHEA:34075]
  Location: Cell inner membrane; Multi-pass membrane protein
  Function: Catalyzes the transfer of an acyl group from acyl-phosphate (acyl-PO(4)) to glycerol-3-phosphate (G3P) to form lysophosphatidic acid (LPA). This enzyme utilizes acyl-phosphate as fatty acyl donor, but not acyl-CoA or acyl-ACP.
  Evidence for the pathway: by sequence model
